Reaction: H2O + Pro-Hyp <-> Proline + Hydroxyproline (SABIO-RK)

Microbacterium esteraromaticum: Xaa-Pro dipeptidase (EC 3.4.13.9), Q9WX55. Source: Cloning of a novel prolidase gene from Aureobacterium esteraromaticum (PMID 9989239).
  H2O + Pro-Hyp => Proline + Hydroxyproline; recombinant; kcat/Km(Pro-Hyp) 7.26e+04 M^-1 s^-1, kcat 50.1 s^-1, Km(Pro-Hyp) 0.00069 M